1,4-dihydroxy-2-naphthoate biosynthesis in Vibrio cholerae serotype O1 (strain ATCC 39315 / El Tor Inaba N16961)

Class: Quinol/quinone metabolism

Sub-pathway: 1,4-dihydroxy-2-naphthoate from chorismate
Step 2 of 7: 2-succinyl-5-enolpyruvyl-6-hydroxy-3-cyclohexene-1-carboxylate synthase, gene menD (VC_1975), UniProt Q9KQM3, EC 2.2.1.9
  isochorismate + 2-oxoglutarate + H(+) = 5-enolpyruvoyl-6-hydroxy-2-succinyl-cyclohex-3-ene-1-carboxylate + CO2 [RHEA:25593]
  Cofactors: Mg(2+), Mn(2+), thiamine diphosphate
  Evidence for the pathway: by sequence model
Step 4 of 7: o-succinylbenzoate synthase, gene menC (VC_1972), UniProt Q9KQM6, EC 4.2.1.113
  (1R,6R)-6-hydroxy-2-succinyl-cyclohexa-2,4-diene-1-carboxylate = 2-succinylbenzoate + H2O [RHEA:10196]
  Cofactors: a divalent metal cation
  Function: Converts 2-succinyl-6-hydroxy-2,4-cyclohexadiene-1-carboxylate (SHCHC) to 2-succinylbenzoate (OSB).
  Evidence for the pathway: by sequence model
